Compound: (9Z,12Z)-Hexadeca-9,12,15-trienoyl-CoA
KEGG compound C21528

[Properties]
Formula: C37H60N7O17P3S
Exact mass: 999.2979
Mol weight: 999.90

[Reactions]
(9Z,12Z)-Hexadeca-9,12-dienoyl-CoA + Reduced acceptor + Oxygen <=> (9Z,12Z)-Hexadeca-9,12,15-trienoyl-CoA + Acceptor + 2 H2O (R11643, EC 1.14.19.13)

[Cross-references]
PubChem: 336445166
